MNXR201142: reaction in the MetaNetX namespace

Reaction: reduced [NADPH--hemoprotein reductase] (MNXM1090405) + 26-oxolanosterol (MNXM1129908) + O2 (MNXM735438) = oxidized [NADPH--hemoprotein reductase] (MNXM1090406) + 3beta-hydroxy-lanosta-8, 24-dien-26-oate (MNXM1129909) + H2O (WATER)
Not balanced or not checked.
Compounds:
- reduced [NADPH--hemoprotein reductase] (MNXM1090405; rheaG:11964)
- 26-oxolanosterol (MNXM1129908; chebi:178024), C30H48O2, charge 0, SMILES C/C(C=O)=C\CC[C@@H](C)[C@H]1CC[C@@]2(C)C3=C(CC[C@]12C)[C@@]1(C)CC[C@H](O)C(C)(C)[C@@H]1CC3
- O2 (MNXM735438; chebi:15379), O2, charge 0, SMILES O=O
- oxidized [NADPH--hemoprotein reductase] (MNXM1090406; rheaG:11965)
- 3beta-hydroxy-lanosta-8, 24-dien-26-oate (MNXM1129909; chebi:178025), C30H47O3, charge -1, SMILES C/C(=C\CC[C@@H](C)[C@H]1CC[C@@]2(C)C3=C(CC[C@]12C)[C@@]1(C)CC[C@H](O)C(C)(C)[C@@H]1CC3)C(=O)[O-]
- H2O (WATER; mnx:WATER), H2O, charge 0, SMILES [H]O[H]

The same reaction in each source database:
- Rhea 68728: 26-oxolanosterol + reduced [NADPH--hemoprotein reductase] + O2 = 3beta-hydroxy-lanosta-8, 24-dien-26-oate + oxidized [NADPH--hemoprotein reductase] + H2O + 2 H(+)
